Exchange and demand reactions in Saccharomyces cerevisiae
Subsystem of Jol2012_YeastMetabolism_EFManalysis (BioModels MODEL1201230000), a genome-scale metabolic model of Saccharomyces cerevisiae. It holds 13 reactions.

Boundary reactions, extracellular, leaves the system: ac; co2tot; etoh; glc-D; glyc; h; h2o; nh4; o2; pi; pyr; so4; succ.